serC regulon
Rhodobacterales bacterium HTCC2654, RegPrecise 3

Biological process: Serine biosynthesis
Regulator family: RF00517
Regulog: serC - Rhodobacterales
Regulator type: RNA regulatory element
Size: 2 genes in 1 operons
Method: comparative genomics reconstruction; positions are relative to the first gene's start codon

Regulated operons:
Operon serC-serA
  Element: GGCGGGACACTCCGC... at 7 (score 63.7)
  serC (RB2654_11979): Phosphoserine aminotransferase (EC 2.6.1.52)
  serA (RB2654_11984): D-3-phosphoglycerate dehydrogenase (EC 1.1.1.95)
